Organism: Dictyostelium discoideum (Social amoeba)

Member: Probable short/branched chain specific acyl-CoA dehydrogenase, gene acadsb, UniProt Q54RR5, EC 1.3.8.5
  2-methylbutanoyl-CoA + oxidized [electron-transfer flavoprotein] + H(+) => (2E)-2-methylbut-2-enoyl-CoA + reduced [electron-transfer flavoprotein] [RHEA:43780]
  Cofactors: FAD
  Evidence for the pathway: by similarity

Pathway: mitochondrial fatty acid beta-oxidation (lipid metabolism) in Dictyostelium discoideum (Social amoeba).
